Pathway figure: Function model of RgMATE6 in the transport and production of ACT in R
Paper: A Multidrug and Toxic Compound Extrusion Transporter, RgMATE6, Facilitates Vacuolar Transport of Acteoside in Rehmannia glutinosa. Yanhui Yang, et al. Plants (Basel). 2025 Dec;14(23). PMC12694110, F8

Caption: Function model of RgMATE6 in the transport and production of ACT in R. glutinosa. The multiple arrows indicate the metabolism of cinnamic acid, p-coumaric acid, and caffeic acid in the phenylpropanoid pathway, as well as tyramine and tyrosol in the tyrosine metabolism pathway
